PTPRS
Organism: Gallus gallus
Protein name: Receptor-type tyrosine-protein phosphatase S

Ligands in cell-cell communication lists:
- AGRN (Agrin): listed by ConnectomeDB2025; PMID 11865065
- COL18A1: listed by ConnectomeDB2025; PMID 11865065
- GPC4: listed by ConnectomeDB2025; inferred from the human pair; PMID 29934346
- LRFN5: listed by ConnectomeDB2025; inferred from the human pair; PMID 27225731
- LRRC4C: listed by ConnectomeDB2025; inferred from the human pair; PMID 20139422, 23345436, 29934346
- LRRTM4: listed by ConnectomeDB2025; inferred from the human pair; PMID 25624497
- NTRK3 (NT-3 growth factor receptor): listed by ConnectomeDB2025; inferred from the human pair; PMID 21262467
- OMG: listed by ConnectomeDB2025; inferred from the human pair; PMID 36178190
- SLITRK1: listed by ConnectomeDB2025; inferred from the human pair; PMID 23345436, 29934346
- SLITRK2: listed by ConnectomeDB2025; inferred from the human pair; PMID 23345436
- SLITRK3: listed by ConnectomeDB2025; inferred from the human pair; PMID 23345436
- SLITRK6: listed by ConnectomeDB2025; inferred from the human pair; PMID 29934346